Ntrk2 (neurotrophic tyrosine kinase, receptor, type 2)
Mus musculus, PhosphoSitePlus kinase-substrate dataset

Notation: residue and position, then seven residues on each side, with modifiable residues in lower case

Substrates (5):
- Ntrk2 (neurotrophic tyrosine kinase, receptor, type 2): Y515 PVIENPQyFGITNSQ (in vivo)
- Nlgn1 (neuroligin 1): Y782 RTACPPDyTLAMRRS (in vitro, human kinase)
- Ncam1 (neural cell adhesion molecule 1): Y734 VVMDITCyFLNKCGL (in vivo, rat kinase)
- Pax5 (paired box 5): Y102 VVEKIAEyKRQNPTM in PAX (in vivo and in vitro, human kinase)
- Tiam1 (T cell lymphoma invasion and metastasis 1): Y829 PQPEEDIyELLYKEI in RBD (in vitro)
